# neurosporene,hydrogen-donor:oxygen oxidoreductase
KEGG reaction R04800

Equation:
all-trans-Neurosporene + Reduced acceptor + Oxygen <=> Lycopene + Acceptor + 2 H2O

Compounds:
  H2O (C00001, H2O)
  Oxygen (C00007, O2)
  Acceptor (C00028)
  Reduced acceptor (C00030)
  all-trans-Neurosporene (C05431, C40H58)
  Lycopene (C05432, C40H56)

Substrate-product pairs:
  all-trans-Neurosporene / Lycopene (RC01214)

Pathways:
  Carotenoid biosynthesis (map00906)
  Metabolic pathways (map01100)
  Biosynthesis of secondary metabolites (map01110)

Modules:
  Lycopene biosynthesis, geranylgeranyl-PP => lycopene (M00097)

Enzymes:
  1.14.99.31 Transferred to (EC 1.3.5.6)
  all-trans-zeta-carotene desaturase (EC 1.3.99.26)
  phytoene desaturase (3,4-didehydrolycopene-forming) (EC 1.3.99.30)
  phytoene desaturase (lycopene-forming) (EC 1.3.99.31)

Orthologs:
  zeta-carotene desaturase (ZDS, crtQ, K00514): Arabidopsis ZDS
  phytoene desaturase (crtI, K10027)
  phytoene desaturase (3,4-didehydrolycopene-forming) (AL1, K15745)

Comment:
  zeta-carotene desaturas(CrtI,Al-1,CrtQ/Zds)

Cross-references:
  RHEA: 30626
